Relations of Homo sapiens TEX15 in Comparative Toxicogenomics Database, through Pathway Commons
Gene-to-gene relations here were derived automatically, often by joining two papers through a shared chemical. They need not mean that one gene acts on the other.

TEX15 has its expression controlled by NOG [PMID 27188386].
TEX15 is affected by (+)-catechin [PMID 24763279]; 1-chloro-2,4-dinitrobenzene; CGP 52608 [PMID 28238834]; Lasiocarpine [PMID 32234424]; N(alpha)-methyl-L-tryptophan [PMID 31054353]; acrylamide [PMID 32763439]; all-trans-retinoic acid [PMID 21934132]; benzo[a]pyrene [PMID 27901495, 32234424]; bis(2-ethylhexyl) phthalate [PMID 31163220]; dorsomorphin [PMID 27188386]; entinostat [PMID 26272509, 27188386]; methylmercury chloride [PMID 28001369]; paraquat [PMID 23613995]; phenylmercury acetate [PMID 26272509, 27188386]; sodium arsenite [PMID 22714537]; trichostatin A [PMID 24935251, 27188386]; urethane [PMID 28818685]; valproic acid [PMID 19101580, 21427059, 23179753, 24383497, 24935251, 25192806 and 5 more]; vorinostat [PMID 27188386].
TEX15 is in a complex with RORA.